Caption: Statins inhibit the mevalonate metabolic pathway. Statins can reduce other intermediate metabolites of the mevalonate pathway metabolic pathway except inhibition of cholesterol synthesis by inhibiting the HMG-CoA reductase, such as farnesyl pyrophosphate ester and dragon bull Quiron geraniol pyrophosphate synthesis. HMG-COA = 3-hydroxy-3-methyl glutaryl coenzyme A.
Paper: Atorvastatin inhibits insulin synthesis by inhibiting the Ras/Raf/ERK/CREB pathway in INS-1 cells. Hongxi Sun, et al. Medicine (Baltimore). 2016 Sep;95(39):e4906. PMC5265918, F8
Pathway figure: Statins inhibit the mevalonate metabolic pathway
